(+)-trans-carveol: NAD+ oxidoreductase
KEGG reaction R06117

Equation:
(+)-trans-Carveol + NAD+ <=> (+)-(S)-Carvone + NADH + H+

Compounds:
- NAD+ (C00003, C21H28N7O14P2)
- NADH (C00004, C21H29N7O14P2)
- H+ (C00080, H)
- (+)-(S)-Carvone (C11383, C10H14O)
- (+)-trans-Carveol (C11409, C10H16O)

Substrate-product pairs:
- NAD+ / NADH (RC00001)
- (+)-(S)-Carvone / (+)-trans-Carveol (RC00850)

Pathways:
- Monoterpenoid biosynthesis (map00902)
- Limonene degradation (map00903)
- Microbial metabolism in diverse environments (map01120)

Enzymes:
- (+)-trans-carveol dehydrogenase (EC 1.1.1.275)

Orthologs:
- (+)-trans-carveol dehydrogenase (K12466)

Cross-references:
- RHEA: 14828
